Simplified schematic presentation of the transcriptional hierarchy of essential factors and signaling pathways during endocrine specification of the pancreatic endoderm
Insulin-producing Surrogate β-cells From Embryonic Stem Cells: Are We There Yet?. Ortwin Naujok, et al. Mol Ther. 2011 Oct;19(10):1759-1768. PMC3188749, F3

Simplified schematic presentation of the transcriptional hierarchy of essential factors and signaling pathways during endocrine specification of the pancreatic endoderm. The pdx1+/ptf1a+ population (orange) is the earliest cell type defining the pancreatic lineage beginning with the evagination of the pancreatic buds. With the fusion of the dorsal and ventral buds pdx1 and other transcription factors are downregulated (though still detectable) and endocrine cells that are marked by expression of ngn3 (green) become visible in the epithelium of the ducts. An intermediate cell type, presumably an hnf1b+ precursor duct cell (gray) is considered to be an ngn3-precursor. Proliferation of ngn3+ cells is negatively regulated by the notch signaling pathway via the repressor Hes1. Pax4+ cells (pale blue) are an intermediate cell type directly regulated by ngn3 and function as a switch to specify between β-cells (blue) and Δ-cells (dark green). Arrows point to the developmental step at which indicated transcription factors play an essential role. The time line along the bottom of the diagram shows the differentiation stages which have been achieved by in vitro differentiation alone or by a combination of in vitro differentiation and in vivo maturation.

Possible Homo sapiens genes, matched automatically to the figure's text: PDX1, PAX4, PROX1
